Reaction: 2 reduced [adrenodoxin] + calcidiol + O2 = 2 oxidized [adrenodoxin] + secalciferol + H2O
Not balanced or not checked.

The same reaction in each source database:
- Rhea: calcidiol + 2 reduced [adrenodoxin] + O2 + 2 H(+) = secalciferol + 2 oxidized [adrenodoxin] + H2O

Names: vitamin D3 24-hydroxylase
EC numbers: 1.14.15.16 (vitamin D3 24-hydroxylase)
Source identifiers: Rhea 24968
MetaNetX MNXR166382
